Carbon metabolism

Organism: Bacillus subtilis 168
Source: SubtiWiki functional category

Parent categories: Metabolism

Sub-categories: Utilization of specific carbon sources; Carbon core metabolism; Acquisition of bicarbonate
